Fe(III)-{N-(2,3-dihydroxybenzoyl)-L-seryl-[N-(C-5-[deoxy-beta-D-glucosyl]-2,3-dihydroxybenzoyl)-L-serine]2} (cpd38456) in ModelSEED biochemistry

formula C42H42FeN3O26, charge -4; SMILES O=C1N[C@H](C(=O)[O-])COC(=O)[C@@H]2COC(=O)[C@H](CO)NC(=O)c3cccc4c3[O][Fe-3]35([O]c6cc([C@@H]7O[C@H](CO)[C@@H](O)[C@H](O)[C@H]7O)cc1c6[O]3)([O]4)[O]c1cc([C@@H]3O[C@H](CO)[C@@H](O)[C@H](O)[C@H]3O)cc(c1[O]5)C(=O)N2; InChIKey TVPDLHGLFXAKQV-GYQOYKAHSA-M

Synonyms: Fe3+-O-3-{O-3-[N-(2,3-dihydroxybenzoyl)-C-5-deoxyglucosyl-L-seryl]-N-(2,3-dihydroxybenzoyl)-C-5-deoxyglucosyl-L-seryl}-N-(2,3-dihydroxybenzoyl)-L-serine complex; Fe3+-diglucosyl-(2,3-dihydroxybenzoylserine)3 complex; iron(III)-[salmochelin S2] complex

MetaCyc CPD-21607; ChEBI 143773

Formed in:
- H2O + Fe(III)-di(C-5-deoxy-beta-D-glucosyl)-enterobactin <=> H+ + Fe(III)-{N-(2,3-dihydroxybenzoyl)-L-seryl-[N-(C-5-[deoxy-beta-D-glucosyl]-2,3-dihydroxybenzoyl)-L-serine]2} (rxn54862)
Consumed in:
- H2O + 2 H+ + Fe(III)-{N-(2,3-dihydroxybenzoyl)-L-seryl-[N-(C-5-[deoxy-beta-D-glucosyl]-2,3-dihydroxybenzoyl)-L-serine]2} <=> 2,3-Dihydroxy-N-benzoyl-L-serine + Fe(III)-[N-(C-5-[deoxy-beta-D-glucosyl]-2,3-dihydroxybenzoyl)-L-serine]2 (rxn54864)
- H2O + 2 H+ + Fe(III)-{N-(2,3-dihydroxybenzoyl)-L-seryl-[N-(C-5-[deoxy-beta-D-glucosyl]-2,3-dihydroxybenzoyl)-L-serine]2} <=> Fe(III)-{N-(2,3-dihydroxybenzoyl)-L-seryl-N-(C-5-[deoxy-beta-D-glucosyl]-2,3-dihydroxybenzoyl)-L-serine} + N-(C-5-[deoxy-beta-D-glucosyl]-2,3-dihydroxybenzoyl)-L-serine (rxn54865)
- H2O + 2 H+ + Fe(III)-{N-(2,3-dihydroxybenzoyl)-L-seryl-[N-(C-5-[deoxy-beta-D-glucosyl]-2,3-dihydroxybenzoyl)-L-serine]2} <=> 2,3-Dihydroxy-N-benzoyl-L-serine + iron(III)-[diglucosyl-(2,3-dihydroxybenzoylserine)2] complex (rxn60147)